MNXR116553: Formation of Vanilpyruvic Acid from Vanilalanine

Reaction: 3-O-methyl-L-dopa (MNXM10073) + 2-oxoglutarate (MNXM1368744) + H(+) (MNXM1) = L-glutamate (MNXM741173) + vanilpyruvic acid (MNXM8118)
Mass and charge balanced.
Compounds:
- 3-O-methyl-L-dopa (MNXM10073; chebi:133668), C10H13NO4, charge 0, SMILES COC1=C(O)C=CC(C[C@H]([NH3+])C(=O)[O-])=C1
- 2-oxoglutarate (MNXM1368744; chebi:16810), C5H4O5, charge -2, SMILES O=C([O-])CCC(=O)C(=O)[O-]
- H(+) (MNXM1; mnx:PROTON), H, charge 1, SMILES [H+]
- L-glutamate (MNXM741173; chebi:29985), C5H8NO4, charge -1, SMILES [NH3+][C@@H](CCC(=O)[O-])C(=O)[O-]
- vanilpyruvic acid (MNXM8118; chebi:88402), C10H10O5, charge 0, SMILES COC1=C(O)C=CC(CC(=O)C(=O)O)=C1

The same reaction in each source database:
- BiGG VANILPYRc (Formation of Vanilpyruvic Acid from Vanilalanine): L-Glutamate + Vanilpyruvic Acid = 2-Oxoglutarate + 3-O-methyldopa
- MetaCyc RXN-10871: 3-O-methyldopa + 2-oxoglutarate <=> 3-methoxy-4-hydroxyphenylpyruvate + L-glutamate
- ModelSEED rxn21169 (3-O-methyl-dopa transaminase; RXN-10871.c): 2-Oxoglutarate + 3-O-methyldopa = L-Glutamate + 3-methoxy-4-hydroxyphenylpyruvate
- VMH VANILPYRc: 2-Oxoglutarate + 3-O-methyldopa => L-glutamate + Vanilpyruvic Acid
